Organism: Homo sapiens
Source: DisGeNet, disease

Members (3):
- GJB2, GJB3, GJB6

Category: DEAFNESS, DIGENIC, GJB2/GJB3 (disorder)